[Protein]-3-O-(N-acetyl-D-glucosaminyl)-L-threonine (cpd21048) in ModelSEED biochemistry

formula C13H21N3O8R2, charge 0; SMILES *NC(=O)[C@@H](NC(*)=O)[C@@H](C)O[C@@H]1O[C@H](CO)[C@@H](O)[C@H](O)[C@H]1NC(C)=O

Synonyms: [Protein]-3-O-(N-acetyl-beta-D-glucosaminyl)-L-theronine

KEGG C19804

Formed in:
- UDP-N-acetylglucosamine + [Protein]-L-threonine <=> UDP + H+ + [Protein]-3-O-(N-acetyl-D-glucosaminyl)-L-threonine (rxn16521, EC 2.4.1.255)
Consumed in:
- H2O + [Protein]-3-O-(N-acetyl-D-glucosaminyl)-L-threonine <=> N-Acetyl-D-glucosamine + [Protein]-L-threonine (rxn16517, EC 3.2.1.169)
- H2O + [Protein]-3-O-(N-acetyl-D-glucosaminyl)-L-threonine <=> N-Acetyl-beta-D-glucosamine + [Protein]-L-threonine (rxn16518, EC 3.2.1.169)